SynGO synapse annotation of L1cam
GO-CAM causal activity model. Organism: Rattus norvegicus.
Rationale: L1CAM antibodies and L1CAM fragments block TBS- and pairing-induced LTP in the hippocampus.. Experimental description: Methods. Rat hippocampal slices (400um) were maintained in an interface chamber.

Annotated activities:
1. activity of L1cam [PMID 7997264]
   part of: modulation of chemical synaptic transmission (occurs in Schaffer collateral - CA1 synapse) [PMID 7997264]

Gene products: L1cam